Relations of Homo sapiens METTL26 in Comparative Toxicogenomics Database, through Pathway Commons
Pathway Commons computed the links between genes from records about chemicals. Many just mean that two genes share a chemical or a treatment in the cited papers.

METTL26 has its state changed by ABCB1 [PMID 25728017, 28903495]; ALAD [PMID 16341691, 19515364, 20510440, 28903495, 30025905, 30081045]; ALDH2 [PMID 28212632, 28903495]; AQP7 [PMID 11972053, 32406909]; AQP9 [PMID 11972053, 19341753, 32406909]; AS3MT [PMID 28537708, 32406909]; BACH1 [PMID 28903495, 36096218]; CTSL [PMID 23968587, 32406909]; GCLM [PMID 25728017, 28903495]; GSTO1 [PMID 16930657, 32406909]; GSTT1 [PMID 25728017, 28903495]; HECTD4 [PMID 28212632, 28903495]; MT2A [PMID 22005883, 28903495]; MYL2 [PMID 28212632, 28903495]; PNP [PMID 12928150, 19248796, 32406909]; SLC11A2 [PMID 25483413, 28903495]; SLC4A7 [PMID 17687451, 28903495]; SLCO1B1 [PMID 16479312, 32406909]; STIM1 [PMID 24953315, 28903495]; TRPC1 [PMID 24953315, 28903495]; VDR [PMID 19515364, 20692022, 23433214, 28903495].
METTL26 is affected by Resveratrol [PMID 23557933]; acrylamide [PMID 28959563, 32763439]; aristolochic acid A [PMID 33212167]; arsenite(3-) [PMID 32406909]; benzo[a]pyrene [PMID 20106945, 27901495]; cisplatin [PMID 27392435]; copper(II) sulfate [PMID 19549813]; cyclosporin A [PMID 25562108]; dimethyl sulfoxide [PMID 24834073]; doxorubicin [PMID 29803840]; ivermectin [PMID 32959892]; lead(0) [PMID 28903495]; methyl methanesulfonate [PMID 23649840]; sunitinib [PMID 31533062]; valproic acid [PMID 25979313, 29154799]; vorinostat [PMID 27188386].
METTL26 is in a complex with G3BP1.